ARIH1
Type: protein
Organism: Homo sapiens
Identifier: Q9Y4X5
Protein name: E3 ubiquitin-protein ligase ARIH1

Targets:
1. ARIH1 destabilizes CD274 by polyubiquitination. PMID 33879767
2. ARIH1 destabilizes CD274 by ubiquitination. PMID 33879767
3. ARIH1 destabilizes EIF4E2 by ubiquitination. PMID 14623119